MNXR181965: chalcone-flavanone isomerase

Reaction: (R)-naringenin (MNXM31666) = 2',4,4',6'-tetrahydroxychalcone (MNXM727324)
Mass and charge balanced.
Compounds:
- (R)-naringenin (MNXM31666; chebi:50201), C15H12O5, charge 0, SMILES O=C1C[C@H](C2=CC=C(O)C=C2)OC2=CC(O)=CC(O)=C12
- 2',4,4',6'-tetrahydroxychalcone (MNXM727324; chebi:15413), C15H12O5, charge 0, SMILES O=C(/C=C/C1=CC=C(O)C=C1)C1=C(O)C=C(O)C=C1O
EC numbers: 5.5.1.6 (chalcone isomerase)

The same reaction in each source database:
- ModelSEED rxn36668 (chalcone-flavanone isomerase; CHALCONE-ISOMERASE-RXN.c.metaexp.APIGENIN_CPD-14042; chalcone isomerase; flavanone lyase (decyclizing)): H+ + Isosalipurpol = (2R)-4',5,7-trihydroxyflavan-4-one
